Purine metabolism in Clostridioides difficile 630
Subsystem of Larocque2014 - Clostridium metabolic network reconstruction (BioModels MODEL1407050000), a genome-scale metabolic model of Clostridioides difficile 630. It holds 74 reactions.

1. ribonucleotide-reductase (ATP) (ID_263)
   ATP + FMNH2 -> H2O + FMN + dATP  (cytosol)

2. dATP:pyruvate 2-O-phosphotransferase (ID_634), EC 2.7.1.40
   pyruvate + dATP <-> phosphoenolpyruvate + dADP  (cytosol)

3. ATP:dADP phosphotransferase (ID_738), EC 2.7.4.6
   ATP + dADP -> ADP + dATP  (cytosol)

4. ribonucleoside-diphosphate reductase (ADP) (ID_730), EC 1.17.4.1
   ADP + reduced thioredoxin <-> H2O + oxidized thioredoxin + dADP  (cytosol)

5. GTP:pyruvate 2-O-phosphotransferase (ID_126), EC 2.7.1.40
   phosphoenolpyruvate + GDP -> pyruvate + GTP  (cytosol)

6. dGTP:pyruvate 2-O-phosphotransferase (ID_26), EC 2.7.1.40
   pyruvate + dGTP <-> phosphoenolpyruvate + dGDP  (cytosol)

7. ATP:dGDP phosphotransferase (ID_674), EC 2.7.4.6
   ATP + dGDP -> ADP + dGTP  (cytosol)

8. adenosine 5'-monophosphate phosphohydrolase (ID_80), EC 3.1.3.5
   H2O + AMP <-> phosphate + adenosine  (cytosol)

9. adenosine ribohydrolase (ID_657), EC 3.2.2.1
   H2O + adenosine -> D-ribose + adenine  (cytosol)

10. AMP:diphosphate phosphoribosyltransferase (ID_63), EC 2.4.2.7
   adenine + 5-phospho-alpha-D-ribose 1-diphosphate -> diphosphate + AMP  (cytosol)

11. xanthosine ribohydrolase (ID_708), EC 3.2.2.1
   H2O + xanthosine <-> D-ribose + xanthine  (cytosol)

12. guanosine ribohydrolase (ID_83), EC 3.2.2.1
   H2O + guanosine <-> D-ribose + guanine  (cytosol)

13. GMP:diphosphate phosphoribosyltransferase (ID_392), EC 2.4.2.8
   5-phospho-alpha-D-ribose 1-diphosphate + guanine -> diphosphate + GMP  (cytosol)

14. guanosine 5'-monophosphate phosphahydrolase (ID_606), EC 3.1.3.5
   H2O + GMP -> phosphate + guanosine  (cytosol)

15. guanosine:phosphate alpha-D-ribosyltransferase (ID_686), EC 2.4.2.1
   phosphate + guanosine -> guanine + alpha-D-ribose-1-phosphate  (cytosol)

16. deoxyguanosine:phosphate alpha-D-ribosyltransferase (ID_95), EC 2.4.2.1
   phosphate + deoxyguanosine <-> guanine + deoxyribose-1-phosphate  (cytosol)

17. deoxyinosine:phosphate alpha-D-ribosyltransferase (ID_226), EC 2.4.2.1
   phosphate + deoxyinosine <-> deoxyribose-1-phosphate + hypoxanthine  (cytosol)

18. deoxyribose-1-phosphate isomerase (ID_423)
   deoxyribose-1-phosphate <-> 2-deoxy-alpha-D-ribose 1-phosphate  (cytosol)

19. hypoxanthine:NAD+ oxidoreductase (ID_350), EC 1.17.1.4
   H2O + NAD+ + hypoxanthine -> NADH + H+ + xanthine  (cytosol)

20. XMP:diphosphate phosphoribosyltransferase (ID_275), EC 2.4.2.22
   5-phospho-alpha-D-ribose 1-diphosphate + xanthine -> diphosphate + XMP  (cytosol)

21. xanthosine 5'-phosphate phosphohydrolase (ID_192), EC 3.1.3.5
   H2O + XMP -> phosphate + xanthosine  (cytosol)

22. xanthosine:phosphate ribosyltransferase (ID_621), EC 2.4.2.1
   phosphate + xanthosine -> alpha-D-ribose-1-phosphate + xanthine  (cytosol)

23. xanthine amidohydrolase (ID_372), EC 3.5.2.-
   H2O + xanthine -> 4-ureido-5-imidazole carboxylate  (cytosol)

24. 4-ureido-5-imidazole carboxylate amidohydrolase (ID_587), EC 3.5.3.-
   H2O + 4-ureido-5-imidazole carboxylate <-> CO2 + ammonia + 4-amino-5-imidazole carboxylate  (cytosol)

25. 4-ureido-5-imidazole carboxylate decarboxylase (ID_451), EC 4.1.1.-
   4-amino-5-imidazole carboxylate -> CO2 + 4-aminoimidazole  (cytosol)

26. 4-aminoimidazole aminohydrolase (ID_490), EC 3.5.4.8
   H2O + 4-aminoimidazole -> ammonia + 4-imidazolone  (cytosol)

27. 4-imidazolonase (ID_437), EC 3.5.2.-
   H2O + 4-imidazolone <-> N-formimino-glycine  (cytosol)

28. 5-formiminotetrahydrofolate:glycine N-formiminotransferase (ID_590), EC 2.1.2.4
   tetrahydrofolate + N-formimino-glycine -> glycine + 5-formiminotetrahydrofolate  (cytosol)

29. glycine reductase (ID_605), EC 1.21.4.2
   phosphate + glycine + reduced thioredoxin -> H2O + ammonia + oxidized thioredoxin + acetylphosphate  (cytosol)

30. phosphoribosylamine-glycine ligase (ID_387), EC 6.3.4.13
   ATP + glycine + 5-phospho-beta-D-ribosyl-amine -> phosphate + ADP + 5-phospho-ribosyl-glycineamide  (cytosol)

31. glycinamide ribonucleotide transformylase (ID_148), EC 2.1.2.2
   ATP + formate + 5-phospho-ribosyl-glycineamide -> phosphate + ADP + 5'-phosphoribosyl-N-formylglycineamide  (cytosol)

32. phosphoribosylformylglycinamidine synthase (ID_274), EC 6.3.5.3
   H2O + ATP + L-glutamine + 5'-phosphoribosyl-N-formylglycineamide -> L-glutamate + phosphate + ADP + 5-phosphoribosyl-N-formylglycineamidine  (cytosol)

33. phosphoribosylformylglycinamidine cyclo-ligase (ID_644), EC 6.3.3.1
   ATP + 5-phosphoribosyl-N-formylglycineamidine -> phosphate + ADP + 5-amino-1-(5-phospho-D-ribosyl)imidazole  (cytosol)

34. phosphoribosylaminoimidazole carboxylase (ID_118), EC 4.1.1.21
   CO2 + 5-amino-1-(5-phospho-D-ribosyl)imidazole <-> 5-amino-1-(5-phospho-D-ribosyl)imidazole-4-carboxylate  (cytosol)

35. phosphoribosylaminoimidazolesuccinocarboxamide synthase (ID_504), EC 6.3.2.6
   ATP + L-aspartate + 5-amino-1-(5-phospho-D-ribosyl)imidazole-4-carboxylate -> phosphate + ADP + 5'-phosphoribosyl-4-(N-succinocarboxamide)-5-aminoimidazole  (cytosol)

36. 1-(5'-Phosphoribosyl)-5-amino-4-(N-succinocarboxamide)-imidazole AMP-lyase (ID_732), EC 4.3.2.2
   5'-phosphoribosyl-4-(N-succinocarboxamide)-5-aminoimidazole -> aminoimidazole carboxamide ribonucleotide + fumarate  (cytosol)

37. phosphoribosylaminoimidazolecarboxamide formyltransferase (ID_684), EC 2.1.2.3
   10-formyl-tetrahydrofolate + aminoimidazole carboxamide ribonucleotide -> tetrahydrofolate + phosphoribosyl-formamido-carboxamide  (cytosol)

38. IMP cyclohydrolase (ID_668), EC 3.5.4.10
   phosphoribosyl-formamido-carboxamide -> H2O + IMP  (cytosol)

39. adenylosuccinate synthase (ID_596), EC 6.3.4.4
   GTP + L-aspartate + IMP -> phosphate + GDP + adenylo-succinate  (cytosol)

40. adenylosuccinate lyase (fumarate-forming) (ID_168), EC 4.3.2.2
   adenylo-succinate -> AMP + fumarate  (cytosol)

41. IMP dehydrogenase (ID_425), EC 1.1.1.205
   H2O + NAD+ + IMP -> NADH + H+ + XMP  (cytosol)

42. GMP synthase (glutamine-hydrolysing) (ID_157), EC 6.3.5.2
   H2O + ATP + L-glutamine + XMP -> L-glutamate + diphosphate + GMP + AMP  (cytosol)

43. ATP:GMP phosphotransferase (ID_81), EC 2.7.4.8
   ATP + GMP -> ADP + GDP  (cytosol)

44. xanthosine 5'-phosphate:ammonia ligase (ID_195), EC 6.3.4.1
   ATP + ammonia + XMP -> diphosphate + GMP + AMP  (cytosol)

45. 10-Formyltetrahydrofolate:5'-phosphoribosylglycinamide formyltransferase (ID_412), EC 2.1.2.2
   10-formyl-tetrahydrofolate + 5-phospho-ribosyl-glycineamide -> tetrahydrofolate + 5'-phosphoribosyl-N-formylglycineamide  (cytosol)

46. IMP:diphosphate phosphoribosyltransferase (ID_747), EC 2.4.2.8
   5-phospho-alpha-D-ribose 1-diphosphate + hypoxanthine -> diphosphate + IMP  (cytosol)

47. guanine deaminase (ID_183), EC 3.5.4.3
   H2O + guanine -> ammonia + xanthine  (cytosol)

48. adenosine deaminase (ID_726), EC 3.5.4.4
   H2O + adenosine -> ammonia + inosine  (cytosol)

49. Inosine:phosphate alpha-D-ribosyltransferase (ID_159), EC 2.4.2.1
   phosphate + inosine -> hypoxanthine + alpha-D-ribose-1-phosphate  (cytosol)

50. inosine ribohydrolase (ID_406), EC 3.2.2.1
   H2O + inosine -> D-ribose + hypoxanthine  (cytosol)

51. adenosine:phosphate alpha-D-ribosyltransferase (ID_282), EC 2.4.2.1
   phosphate + adenosine -> adenine + alpha-D-ribose-1-phosphate  (cytosol)

52. ADP-ribose ribophosphohydrolase (ID_421), EC 3.6.1.13
   AMP + D-ribose-5-phosphate <-> H2O + ADP-ribose  (cytosol)

53. 2'-Deoxyguanosine 5'-monophosphate phosphohydrolase (ID_741), EC 3.1.3.5
   H2O + dGMP -> phosphate + deoxyguanosine  (cytosol)

54. adenylate kinase (ID_111), EC 2.7.4.3
   ATP + AMP -> 2 ADP  (cytosol)

55. carbamate kinase (ID_513), EC 2.7.2.2
   ADP + carbamoyl-phosphate -> ATP + CO2 + ammonia  (cytosol)

56. ATP:dGMP phosphotransferase (ID_685), EC 2.7.4.8
   ATP + dGMP -> ADP + dGDP  (cytosol)

57. amidophosphoribosyltransferase (ID_305), EC 2.4.2.14
   H2O + 5-phospho-alpha-D-ribose 1-diphosphate + L-glutamine -> L-glutamate + diphosphate + 5-phospho-beta-D-ribosyl-amine  (cytosol)

58. GDP diphosphokinase (ID_237), EC 2.7.6.5
   ATP + GDP -> AMP + ppGpp  (cytosol)

59. guanosine-3',5'-bis(diphosphate) 3'-diphosphohydrolase (ID_735), EC 3.1.7.2
   H2O + ppGpp -> diphosphate + GDP  (cytosol)

60. ATP phosphohydrolase (NGAM) (ID_681)
   H2O + ATP -> phosphate + ADP  (cytosol)

61. thioredoxin oxydation (ID_614)
   reduced thioredoxin -> 2 H+ + oxidized thioredoxin  (cytosol)

62. ribonucleotide-triphosphate reductase (GTP) (ID_170)
   GTP + FMNH2 -> H2O + dGTP + FMN  (cytosol)

63. ATP:GDP phosphotransferase (ID_381), EC 2.7.4.6
   ATP + GDP -> ADP + GTP  (cytosol)

64. Ap3A synthetase (ID_683), EC 2.7.7.14
   ATP + ADP -> diphosphate + P1,P3-Bis(5'-adenosyl) triphosphate  (cytosol)

65. P1,P3-bis(5'-adenosyl)-triphosphate adenylohydrolase (ID_201), EC 3.6.1.29
   H2O + P1,P3-Bis(5'-adenosyl) triphosphate -> ADP + AMP  (cytosol)

66. ribonucleoside-diphosphate reductase (GDP) (ID_705), EC 1.17.4.1
   GDP + reduced thioredoxin -> H2O + dGDP + oxidized thioredoxin  (cytosol)

67. ATP:GTP 3'-diphosphotransferase (ID_675), EC 2.7.6.5
   ATP + GTP -> AMP + pppGpp  (cytosol)

68. guanosine 3'-diphosphate 5'-triphosphate 5'-phosphohydrolase (ID_343), EC 3.6.1.40
   H2O + pppGpp -> phosphate + ppGpp  (cytosol)

69. guanosine 3'-diphosphate 5'-triphosphate 3'-diphosphatase (ID_202), EC 3.1.7.2
   H2O + pppGpp -> diphosphate + GTP  (cytosol)

70. deoxyadenosine kinase (ID_77), EC 2.7.1.76
   ATP + deoxyadenosine -> ADP + dAMP  (cytosol)

71. deoxyadenylate kinase (ID_538), EC 2.7.4.3
   ATP + dAMP -> ADP + dADP  (cytosol)

72. 2'-Deoxyadenosine 5'-monophosphate phosphohydrolase (ID_30), EC 3.1.3.5
   H2O + dAMP -> phosphate + deoxyadenosine  (cytosol)

73. deoxyadenosine:phosphate alpha-D-ribosyltransferase (ID_100), EC 2.4.2.1
   phosphate + deoxyadenosine -> adenine + deoxyribose-1-phosphate  (cytosol)

74. deoxyadenosine deaminase (ID_476), EC 3.5.4.4
   H2O + deoxyadenosine -> ammonia + deoxyinosine  (cytosol)